PLP2, proteolipid protein 2 (colonic epithelium-enriched) (Macaca mulatta)

Lipid-related gene in the LIPID MAPS Proteome Database (LMP014633). Gene ID 712869. UniProt F6VM49.

Alternate names: proteolipid protein 2; Intestinal membrane A4 protein;
Map Location: chromosome:X
GO component: extracellular vesicular exosome (IEA); integral component of membrane (IEA); plasma membrane (IEA)
Domains: Marvel domain